Type: peptide

Targets:
1. GDNF family receptor alpha like [GFRAL] (agonist; pEC50 7.3; human; PMID 36630958)
2. GDNF family receptor alpha like [Gfral] (agonist; pEC50 6.9; mouse; PMID 36630958)
3. GDNF family receptor alpha like [GFRAL] (agonist; pKd 8.5; human; PMID 36630958)

Ligand: LY3463251